Ortholog: MFS transporter, DHA3 family, macrolide efflux protein
KEGG ortholog K08217
Symbol: mef

Functional classification:
- KEGG Orthology (KO) > Brite Hierarchies > Protein families: signaling and cellular processes > Transporters
- KEGG Orthology (KO) > Brite Hierarchies > Protein families: signaling and cellular processes > Antimicrobial resistance genes
- Transporters > Major facilitator superfamily (MFS) > Drug transporters > Drug:H+ antiporter-3 (12 spanner) (DHA3)
- Antimicrobial resistance genes > Gene variants > Macrolide resistance genes > Transporters
- Antimicrobial resistance: KEGG signatures [br01600.html] > Signature KOs for antimicrobial resistance

Cross-references:
- COG: COG0477
- TC: 2.A.1.21.1 2.A.1.21.22

References:
- Clancy J et al. Molecular cloning and functional analysis of a novel macrolide-resistance determinant, mefA, from Streptococcus pyogenes. Mol Microbiol 22:867-79 (1996) PMID:8971709
